Regulation of cardiac muscle fiber development enabled by scfd1 Drer
GO-CAM causal activity model. Organism: Danio rerio.
Gene products: scfd1

Activities:
1. activity of scfd1 [mutant phenotype: PMID 37887855]
   is causally upstream of or within regulation of cardiac muscle fiber development [mutant phenotype: PMID 37887855]

2. activity of scfd1 [mutant phenotype: PMID 37887855]
   is causally upstream of or within heart contraction [mutant phenotype: PMID 37887855]

3. activity of scfd1 [mutant phenotype: PMID 37887855]
   is causally upstream of or within regulation of response to endoplasmic reticulum stress [mutant phenotype: PMID 37887855]
Other statements:
- heart contraction
- molecular_function
- regulation of cardiac muscle fiber development
- scfd1